MNXR197418: reaction in the MetaNetX namespace

Reaction: Sulfo-Aldehydes (MNXM1368209) + H2O (WATER) = 2-oxohex-3-enedioic acid (MNXM1371232) + sulfite (MNXM726339)
Mass and charge balanced.
Compounds:
- Sulfo-Aldehydes (MNXM1368209; seedM:cpd28203), C6H4O7S, charge -2, SMILES O=C([O-])C(=O)C=CCC(=O)S(=O)(=O)[O-]
- H2O (WATER; mnx:WATER), H2O, charge 0, SMILES [H]O[H]
- 2-oxohex-3-enedioic acid (MNXM1371232; chebi:64927), C6H6O5, charge 0, SMILES O=C(O)CC=CC(=O)C(=O)O
- sulfite (MNXM726339; chebi:17359), O3S, charge -2, SMILES O=S([O-])[O-]

The same reaction in each source database:
- ModelSEED rxn45693: H2O + Sulfo-Aldehydes = H+ + Sulfite + (2Z,4E)-2-hydroxyhexa-2,4-dienedioate
